A human signalling or metabolic network element (an asterisk marks a variant)

Definition:
RAB5(GDP) -- RABGEF1 -> RAB5(GTP) -- (MON1+CCZ1) -> RAB7(GTP) -- (TBC1D15,TBC1D17) -> RAB7(GDB)

Steps:
1. RAB5(GDP) (RAB5A, RAB5B, RAB5C) is converted or moved to RAB5(GTP) (RAB5A, RAB5B, RAB5C) by RABGEF1.
2. RAB5(GTP) is converted or moved to RAB7(GTP) (RAB7A, RAB7B) by (MON1+CCZ1) ((MON1A, MON1B)+CCZ1).
3. RAB7(GTP) is converted or moved to RAB7(GDB) (RAB7A, RAB7B) by (TBC1D15,TBC1D17).

Genes:
* RAB5A; RAB5A, member RAS oncogene family (GeneID 5868)
* RAB5B; RAB5B, member RAS oncogene family (GeneID 5869)
* RAB5C; RAB5C, member RAS oncogene family (GeneID 5878)
* RABGEF1; RAB guanine nucleotide exchange factor 1 (GeneID 27342)
* MON1A; MON1 homolog A, secretory trafficking associated (GeneID 84315)
* MON1B; MON1 homolog B, secretory trafficking associated (GeneID 22879)
* CCZ1; CCZ1 homolog, vacuolar protein trafficking and biogenesis associated (GeneID 51622)
* RAB7A; RAB7A, member RAS oncogene family (GeneID 7879)
* RAB7B; RAB7B, member RAS oncogene family (GeneID 338382)
* TBC1D15; TBC1 domain family member 15 (GeneID 64786)
* TBC1D17; TBC1 domain family member 17 (GeneID 79735)

The network described above: Endosomal Rab cycles
KEGG network element N01760, Homo sapiens
Type: Reference

Network maps:
* Mitophagy (nt06536)

Pathways:
* Mitophagy - animal (hsa04137)

References:
* Yamano K et al. Endosomal Rab cycles regulate Parkin-mediated mitophagy. Elife 7:31326 (2018) doi:10.7554/eLife.31326
* Onishi M et al. Molecular mechanisms and physiological functions of mitophagy. EMBO J 40:e104705 (2021) doi:10.15252/embj.2020104705
